aldehyde dehydrogenase
KEGG ortholog K00138
Symbol: aldB
EC: 1.2.1.-

Reactions catalysed
  Acetaldehyde + NADP+ + H2O <=> Acetate + NADPH + H+ (R00711)

Pathways
  Glycolysis / Gluconeogenesis (map00010)
  Pyruvate metabolism (map00620)
  Metabolic pathways (map01100)
  Biosynthesis of secondary metabolites (map01110)
  Microbial metabolism in diverse environments (map01120)

Genes in model organisms
  Escherichia coli K-12 MG1655: aldB
  Mycobacterium tuberculosis H37Rv: Rv0458
  Pseudomonas aeruginosa PAO1: exaC, PA4022

Cross-references
  COG: COG1012

References
  Ho KK and Weiner H. Isolation and characterization of an aldehyde dehydrogenase encoded by the aldB gene of Escherichia coli. J Bacteriol 187:1067-73 (2005) doi:10.1128/JB.187.3.1067-1073.2005
